Category: Child Development Disorders, Specific
Organism: Homo sapiens
Source: DisGeNet, disease

Members (23):
1. ARFGAP1, AS3MT, CAMKMT, CBL, CHRNA4, CNTN4, DOCK8, DRD2, KCNQ2, KCNT1, LRP2, MECP2, NANS, NTRK2, PMP22, PNKP, PTEN, SHANK3, SLC2A1, SLC33A1, SLC4A4, SLC6A8, STAMBP